MNXR130604: 3alpha-hydroxysteroid dehydrogenase (Re-specific)

Reaction: 6-tert-Butyl-2,3-epoxy-5-cyclohexene-1,4-dione + NADPH = 6-tert-Butyl-2,3-epoxy-4(S)-hydroxy-5-cyclohexene-1-one + NADP(+)
Not balanced or not checked.
Compounds:
- 6-tert-Butyl-2,3-epoxy-5-cyclohexene-1,4-dione (MNXM162809; sabiorkM:26684), C10H12O3, charge 0, SMILES CC(C)(C)C1=CC(=O)C2OC2C1=O
- NADPH (MNXM738702; chebi:57783), C21H26N7O17P3, charge -4, SMILES NC(=O)C1=CN([C@@H]2O[C@H](COP(=O)([O-])OP(=O)([O-])OC[C@H]3O[C@@H](N4C=NC5=C4N=CN=C5N)[C@H](OP(=O)([O-])[O-])[C@@H]3O)[C@@H](O)[C@H]2O)C=CC1
- 6-tert-Butyl-2,3-epoxy-4(S)-hydroxy-5-cyclohexene-1-one (MNXM164379; sabiorkM:26685)
- NADP(+) (MNXM5; chebi:58349), C21H25N7O17P3, charge -3, SMILES NC(=O)C1=CC=C[N+]([C@@H]2O[C@H](COP(=O)([O-])OP(=O)([O-])OC[C@H]3O[C@@H](N4C=NC5=C4N=CN=C5N)[C@H](OP(=O)([O-])[O-])[C@@H]3O)[C@@H](O)[C@H]2O)=C1
EC numbers: 1.1.1.213 (3alpha-hydroxysteroid dehydrogenase (Re-specific))

The same reaction in each source database:
- SABIO-RK 11569: H+ + NADPH + 6-tert-Butyl-2,3-epoxy-5-cyclohexene-1,4-dione = NADP+ + 6-tert-Butyl-2,3-epoxy-4(S)-hydroxy-5-cyclohexene-1-one
